Pathway: LPS lipid A biosynthesis
Organism: Shewanella pealeana (strain ATCC 700345 / ANG-SQ1)

Class: Bacterial outer membrane biogenesis

Member: Bifunctional protein GlmU, gene glmU (Spea_4237), UniProt A8HAG0, EC 2.7.7.23, 2.3.1.157
  alpha-D-glucosamine 1-phosphate + acetyl-CoA = N-acetyl-alpha-D-glucosamine 1-phosphate + CoA + H(+) [RHEA:13725]
  N-acetyl-alpha-D-glucosamine 1-phosphate + UTP + H(+) = UDP-N-acetyl-alpha-D-glucosamine + diphosphate [RHEA:13509]
  Cofactors: Mg(2+)
  Location: Cytoplasm
  Evidence for the pathway: by sequence model
Member: Lipid-A-disaccharide synthase, gene lpxB (Spea_2872), UniProt A8H6K3, EC 2.4.1.182
  a lipid X + a UDP-2-N,3-O-bis[(3R)-3-hydroxyacyl]-alpha-D-glucosamine = a lipid A disaccharide + UDP + H(+) [RHEA:67828]
  Function: Condensation of UDP-2,3-diacylglucosamine and 2,3-diacylglucosamine-1-phosphate to form lipid A disaccharide, a precursor of lipid A, a phosphorylated glycolipid that anchors the lipopolysaccharide to the outer membrane of the cell.
  Evidence for the pathway: by sequence model
